titanium dioxide
Sus scrofa, Comparative Toxicogenomics Database, MeSH C009495

Titanium dioxide results in increased phosphorylation of protein:
- AKT1, MAPK1, MAPK3, NFKBIA (PMID 23380242)

Titanium dioxide results in increased expression of mRNA:
- CCL2, VCAM1 (PMID 23380242)

Titanium dioxide results in increased expression of protein:
- VCAM1 (PMID 23380242)

Interactions in context:
- 2-(2-amino-3-methoxyphenyl)-4H-1-benzopyran-4-one inhibits the reaction [titanium dioxide results in increased expression of CCL2 mRNA] (PMID 23380242)
- 2-(4-morpholinyl)-8-phenyl-4H-1-benzopyran-4-one inhibits the reaction [titanium dioxide results in increased expression of CCL2 mRNA] (PMID 23380242)
- acetovanillone inhibits the reaction [titanium dioxide results in increased expression of CCL2 mRNA] (PMID 23380242)
- epigallocatechin gallate inhibits the reaction [titanium dioxide results in increased expression of CCL2 mRNA] (PMID 23380242)
- prolinedithiocarbamate inhibits the reaction [titanium dioxide results in increased expression of CCL2 mRNA] (PMID 23380242)
- pyrazolanthrone inhibits the reaction [titanium dioxide results in increased expression of CCL2 mRNA] (PMID 23380242)
- SB 203580 inhibits the reaction [titanium dioxide results in increased expression of CCL2 mRNA] (PMID 23380242)
- 2-(2-amino-3-methoxyphenyl)-4H-1-benzopyran-4-one inhibits the reaction [titanium dioxide results in increased expression of VCAM1 mRNA] (PMID 23380242)
- 2-(4-morpholinyl)-8-phenyl-4H-1-benzopyran-4-one inhibits the reaction [titanium dioxide results in increased expression of VCAM1 mRNA] (PMID 23380242)
- acetovanillone inhibits the reaction [titanium dioxide results in increased expression of VCAM1 mRNA] (PMID 23380242)
- epigallocatechin gallate inhibits the reaction [titanium dioxide results in increased expression of VCAM1 mRNA] (PMID 23380242)
- prolinedithiocarbamate inhibits the reaction [titanium dioxide results in increased expression of VCAM1 mRNA] (PMID 23380242)
- pyrazolanthrone inhibits the reaction [titanium dioxide results in increased expression of VCAM1 mRNA] (PMID 23380242)
- SB 203580 inhibits the reaction [titanium dioxide results in increased expression of VCAM1 mRNA] (PMID 23380242)
